Organism: Homo sapiens
Category: Metabolic

Proteins
5'-nucleotidase (NT5E, P21589)

Compounds and other labels in the diagram
Organic halide; tRNA(Ala)

Pathway: Agnieszka Bielska 1471277183 (PW012844)